RHEA:21892: D-arabinose 1-dehydrogenase [NAD(P)(+)]

Enzyme classification: EC 1.1.1.117, D-arabinose 1-dehydrogenase [NAD(P)(+)]; EC 1.1.1.427, D-arabinose 1-dehydrogenase (NADP(+))
Equation: D-arabinose + NADP(+) = D-arabinono-1,4-lactone + NADPH + H(+)
Left side:
- D-arabinose [D-arabinopyranose]: CHEBI:46994; formula C5H10O5, charge 0; SMILES OC1OC[C@@H](O)[C@@H](O)[C@@H]1O
- NADP(+) [NADP(3−)]: CHEBI:58349; formula C21H25N7O17P3, charge -3; SMILES NC(=O)c1ccc[n+]([C@@H]2O[C@H](COP(=O)([O-])OP(=O)([O-])OC[C@H]3O[C@@H](n4cnc5c(N)ncnc54)[C@H](OP(=O)([O-])[O-])[C@@H]3O)[C@@H](O)[C@H]2O)c1
Right side:
- D-arabinono-1,4-lactone: CHEBI:16292; formula C5H8O5, charge 0; SMILES O=C1O[C@H](CO)[C@@H](O)[C@@H]1O
- NADPH [NADPH(4−)]: CHEBI:57783; formula C21H26N7O17P3, charge -4; SMILES NC(=O)C1=CN([C@@H]2O[C@H](COP(=O)([O-])OP(=O)([O-])OC[C@H]3O[C@@H](n4cnc5c(N)ncnc54)[C@H](OP(=O)([O-])[O-])[C@@H]3O)[C@@H](O)[C@H]2O)C=CC1
- H(+) [hydron]: CHEBI:15378; formula H, charge 1; SMILES [H+]
Reaction SMILES (left to right): OC1OC[C@@H](O)[C@@H](O)[C@@H]1O.NC(=O)C1=CC=C[N+]([C@@H]2O[C@H](COP(=O)([O-])OP(=O)([O-])OC[C@H]3O[C@@H](N4C=NC5=C4N=CN=C5N)[C@H](OP(=O)([O-])[O-])[C@@H]3O)[C@@H](O)[C@H]2O)=C1>>O=C1O[C@H](CO)[C@@H](O)[C@@H]1O.NC(=O)C1=CN([C@@H]2O[C@H](COP(=O)([O-])OP(=O)([O-])OC[C@H]3O[C@@H](N4C=NC5=C4N=CN=C5N)[C@H](OP(=O)([O-])[O-])[C@@H]3O)[C@@H](O)[C@H]2O)C=CC1.[H+]
Status: approved, chemically balanced.
Gene Ontology function: GO:0106271 D-arabinose 1-dehydrogenase (NADP+) activity
Cross-references: MetaCyc 1.1.1.117-RXN; MetaCyc RXN-8776; KEGG R01575

Enzymes curated in Swiss-Prot (2 proteins, 2 organisms):
- Saccharolobus solfataricus (strain ATCC 35092 / DSM 1617 / JCM 11322 / P2) (Sulfolobus solfataricus): araDH, D-arabinose 1-dehydrogenase (NADP(+)) (Q97YM2; physiological direction left-to-right; experimental; PMID:16849334, PMID:17610898)
- Saccharomyces cerevisiae (strain ATCC 204508 / S288c) (Baker's yeast): ARA1, D-arabinose dehydrogenase [NAD(P)+] heavy chain (P38115)

Literature: PMID:5845849, PMID:5845848, PMID:5845847
